De Novo Characterization of the Spleen Transcriptome of the Large Yellow Croaker (Pseudosciaena crocea) and Analysis of the Immune Relevant Genes and Pathways Involved in the Antiviral Response
De Novo Characterization of the Spleen Transcriptome of the Large Yellow Croaker (Pseudosciaena crocea) and Analysis of the Immune Relevant Genes and Pathways Involved in the Antiviral Response. Yinnan Mu, et al. PLoS One. 2014;9(5):e97471. PMC4018400, F5

Total RNA was extracted from the spleens of large yellow croakers sampled at 0, 12 and 24(I:C) induction. Real-time PCR was used to validate gene expression changes in the pattern recognition receptors (A), signal transducers (B), interferons and interleukin (C), interferon-stimulated genes (D), JAK-STAT pathway (F), and T-cell receptor (TCR) signaling pathway. Increases and decreases in the relative levels of transcripts with respect to the control β-actin gene are shown.*P<0.05, **P<0.01.

Automatic matches of the figure's words to Homo sapiens gene names (unchecked): CTLA4, CD46, LCK, CBL, FYN, CD38, LAT, ITK, GRB2, C2, CDK4, BCL10, ICOS, CD28, PDK1
